A biochemical reaction

Equation
Dihydrobiopterin + NADH + H+ <=> Tetrahydrobiopterin + NAD+

Compounds
  NAD+ (C00003, C21H28N7O14P2)
  NADH (C00004, C21H29N7O14P2)
  H+ (C00080, H)
  Dihydrobiopterin (C00268, C9H13N5O3)
  Tetrahydrobiopterin (C00272, C9H15N5O3)

Substrate-product pairs
  NAD+ / NADH (RC00001)
  Dihydrobiopterin / Tetrahydrobiopterin (RC00023)

Pathways
  Folate biosynthesis (map00790)
  Metabolic pathways (map01100)

This reaction is 5,6,7,8-tetrahydrobiopterin:NAD+ oxidoreductase.
KEGG reaction R01793

Enzymes
  1.6.99.8 Deleted entry (EC 1.5.1.34)

Orthologs
  dihydropteridine reductase (QDPR, K00357): human QDPR

Comment
  NADH (see R01793)

Cross-references
  RHEA: 32254
